MNXR174308: exo-1,6-beta-mannanase

Reaction: alpha-D-mannopyranose + alpha-D-Manp-(1->6)-alpha-D-Manp = 16-alpha-D-Mannosyloligosaccharides + H2O
Not balanced or not checked.
Compounds:
- alpha-D-mannopyranose (MNXM1364106; chebi:28729), C6H12O6, charge 0, SMILES OC[C@H]1O[C@H](O)[C@@H](O)[C@@H](O)[C@@H]1O
- alpha-D-Manp-(1->6)-alpha-D-Manp (MNXM737199; chebi:62357), C12H22O11, charge 0, SMILES OC[C@H]1O[C@H](OC[C@H]2O[C@H](O)[C@@H](O)[C@@H](O)[C@@H]2O)[C@@H](O)[C@@H](O)[C@@H]1O
- 16-alpha-D-Mannosyloligosaccharides (MNXM468408; seedM:cpd21810), C24H41O21*, charge 0, SMILES [*]O[C@H]1O[C@H](CO[C@H]2O[C@H](CO[C@H]3O[C@H](CO[C@H]4O[C@H](CO)[C@@H](O)[C@H](O)[C@@H]4O)[C@@H](O)[C@H](O)[C@@H]3O)[C@@H](O)[C@H](O)[C@@H]2O)[C@@H](O)[C@H](O)[C@@H]1O
- H2O (WATER; mnx:WATER), H2O, charge 0, SMILES [H]O[H]
EC numbers: 3.2.1.101 (mannan endo-1,6-alpha-mannosidase)

The same reaction in each source database:
- ModelSEED rxn17893 (exo-1,6-beta-mannanase; 1,6-alpha-D-mannan mannanohydrolase; 3.2.1.101-RXN.c; 6-alpha-D-mannan mannanohydrolase; endo-1,6-beta-mannanase; endo-alpha-1->6-D-mannanase; mannan endo-1,6-alpha-mannosidase; mannan endo-1,6-beta-mannosidase): H2O + 16-alpha-D-Mannosyloligosaccharides = alpha-D-Mannose + alpha1,6-D mannobiose
